Possible Homo sapiens genes, matched automatically to the figure's text: OFC3, C3, C4B, C2

Caption: Elements of the classical and alternative complement pathways, separated by the unique and common aspects. (a) Early steps of the classical pathway, to show activation and generation of C3 convertase enzymatic activity. C4b (soluble) is converted to C4b (membrane bound) via a thiol ester transesterification reaction (not shown in figure). (b) Early steps of the alternative pathway to show activation and generation of C3 convertase enzymatic activity. (c) Common aspects of complement pathway activation that result in macrophage and neutrophil recruitment and formation of the membrane attack complex, a cytolytic pore on the pathogen surface.
Paper: Complement Activation in the Central Nervous System: A Biophysical Model for Immune Dysregulation in the Disease State. Nicholas Peoples, et al. Front Mol Neurosci. 2021;14:620090. PMC7969890, F1
Pathway figure: Elements of the classical and alternative complement pathways, separated by the unique and common aspects
